EC 2.1.1.228, tRNA (guanine37-N1)-methyltransferase (SABIO-RK enzyme)
Other names: S-adenosyl-L-methionine:tRNA (guanine37-N1)-methyltransferase; TrmD; tRNA (m1G37) methyltransferase; transfer RNA (m1G37) methyltransferase; Trm5p; TRMT5; tRNA-(N1G37) methyltransferase; MJ0883 (gene name)
Class: Transferases > Transferring one-carbon groups > Methyltransferases

Reactions measured:
- S-Adenosyl-L-methionine + tRNA <-> S-Adenosyl-L-homocysteine + tRNA containing N1-methylguanine
- S-Adenosyl-L-methionine + tRNA guanine <-> S-Adenosyl-L-homocysteine + tRNA containing N1-methylguanine